HERV3;Other
Organism: Homo sapiens
Source: Surfaceome, subclasses

Members (8):
113, ERVK-19, ERVK-21, ERVK-25, ERVK-6, ERVK-8, ERVK-9, HERVK